# galactan galactohydrolase
KEGG reaction R01105

## Equation
Galactan + H2O <=> D-Galactose + Galactan

## Compounds
H2O (C00001, H2O)
D-Galactose (C00124, C6H12O6)
Galactan (C05796, (C12H20O11)n)

## Substrate-product pairs
D-Galactose / Galactan (RC00452)

## Pathways
Galactose metabolism (map00052)

## Enzymes
beta-galactosidase (EC 3.2.1.23)

## Orthologs
beta-galactosidase (lacZ, K01190): Arabidopsis AT3G54440; E. coli lacZ
beta-galactosidase (bgaB, lacA, K12308)

## Comment
Same as: R06202
